TPP regulon
Ralstonia pickettii 12J, RegPrecise 3

Biological process: Thiamine biosynthesis
Effector: Thiamine pyrophosphate
Regulator family: RF00059
Regulog: TPP - Ralstonia
Regulator type: RNA regulatory element
Size: 5 genes in 1 operons
Method: comparative genomics reconstruction; positions are relative to the first gene's start codon

Regulated operons:
- thiC-thiO-thiS-thiG-thiE. Element: GGATGAAACAGGGGT... at -200 (score 61.3). Genes: thiC (Rpic_3642): Phosphomethylpyrimidine synthase; thiO (Rpic_3643): Glycine oxidase ThiO (EC 1.4.3.19); thiS (Rpic_3644): Sulfur carrier protein ThiS; thiG (Rpic_3645): Thiazole synthase; thiE (Rpic_3646): Thiamin-phosphate pyrophosphorylase (EC 2.5.1.3).
